Reaction: succinyl-CoA (MNXM1104774) + (R)-2-benzylsuccinate (MNXM732986) = succinate (MNXM25) + (R)-2-benzylsuccinyl-CoA (MNXM733503)
Mass and charge balanced.
Compounds:
- succinyl-CoA (MNXM1104774; chebi:57292), C25H35N7O19P3S, charge -5, SMILES CC(C)(COP(=O)([O-])OP(=O)([O-])OC[C@H]1O[C@@H](N2C=NC3=C2N=CN=C3N)[C@H](O)[C@@H]1OP(=O)([O-])[O-])[C@@H](O)C(=O)NCCC(=O)NCCSC(=O)CCC(=O)[O-]
- (R)-2-benzylsuccinate (MNXM732986; chebi:58692), C11H10O4, charge -2, SMILES O=C([O-])C[C@@H](CC1=CC=CC=C1)C(=O)[O-]
- succinate (MNXM25; chebi:30031), C4H4O4, charge -2, SMILES O=C([O-])CCC(=O)[O-]
- (R)-2-benzylsuccinyl-CoA (MNXM733503; chebi:57253), C32H41N7O19P3S, charge -5, SMILES CC(C)(COP(=O)([O-])OP(=O)([O-])OC[C@H]1O[C@@H](N2C=NC3=C2N=CN=C3N)[C@H](O)[C@@H]1OP(=O)([O-])[O-])[C@@H](O)C(=O)NCCC(=O)NCCSC(=O)[C@@H](CC(=O)[O-])CC1=CC=CC=C1

The same reaction in each source database:
- KEGG: Benzylsuccinate + Succinyl-CoA <=> Benzylsuccinyl-CoA + Succinate
- MetaCyc: succinyl-CoA + (R)-2-benzylsuccinate <=> succinate + (R)-benzylsuccinyl-CoA
- Rhea: (R)-2-benzylsuccinate + succinyl-CoA = (R)-2-benzylsuccinyl-CoA + succinate
- ModelSEED: Succinyl-CoA + Benzylsuccinate = Succinate + Benzylsuccinyl-CoA

Names: R05588; benzylsuccinate CoA-transferase; succinyl-CoA:(R)-2-benzylsuccinate CoA-transferase; succinyl-CoA:(R)-benzylsuccinate CoA-transferase; phenylsuccinyl-CoA transferase
EC numbers: 2.8.3.15 (succinyl-CoA:(R)-benzylsuccinate CoA-transferase); 2.8.3.28 (phenylsuccinyl-CoA transferase)
Source identifiers: KEGG R05588, MetaCyc RXN-864, Rhea 16469, ModelSEED rxn03868
MetaNetX MNXR153120
